Translesion synthesis by Y family DNA polymerases bypasses lesions on DNA template

Organism: Homo sapiens
Source: Reactome R-HSA-110313; GO: translesion synthesis (GO:0019985)

Part of: DNA Damage Bypass
Child pathways:
- Translesion synthesis by POLI
- Translesion Synthesis by POLH
- Translesion synthesis by REV1
- Termination of translesion DNA synthesis
- Translesion synthesis by POLK

Ubiquitous environmental and endogenous genotoxic agents cause DNA lesions that can interfere with normal DNA metabolism including DNA replication, eventually resulting in mutations that lead to carcinogenesis and/or cell death. Cells possess repair mechanisms like nucleotide excision and base excision repair pathways to maintain the integrity of the genome. However, some types of lesions are repaired very inefficiently and others may not be recognized and repaired before the lesion-containing DNA undergoes DNA replication. To prevent acute cell death through arrested DNA replication at unrepaired lesions, cells have a mechanism, referred to as translesion synthesis (TLS), which allows DNA synthesis to proceed past lesions. TLS depends on the Y family of DNA polymerases (Lindahl and Wood 1999, Masutani et al. 2000, Yang 2014).
Evidence (PubMed): 10583946, 10856253, 24716551

Genes (sub-pathways included) (39): ISG15, MAD2L2, NPLOC4, PCLAF, PCNA, POLD1, POLD2, POLD3, POLD4, POLE, POLE2, POLE3, POLE4, POLH, POLI, POLK, RCHY1, REV1, REV3L, RFC1, RFC2, RFC3, RFC4, RFC5, RPA1, RPA2, RPA3, RPS27A, SPRTN, TRIM25, UBA52, UBA7, UBB, UBC, UBE2L6, UFD1, USP10, USP43, VCP